Organism: Homo sapiens
EC: 3.6.1.68, 3.6.1.76, 3.6.1.9
Location: Cytoplasmic
General function: Involved in hydrolase activity
Specific function: Mediates the hydrolysis of some nucleoside diphosphate derivatives. Can degrade 8-oxo-dGTP in vitro, suggesting that it may remove an oxidatively damaged form of guanine (7,8-dihydro-8-oxoguanine) from DNA and the nucleotide pool, thereby preventing misincorporation of 8-oxo-dGTP into DNA thus preventing A:T to C:G transversions. Its substrate specificity in vivo however remains unclear (By similarity). May have a role in DNA synthesis and cell cycle progression through the interaction with PCNA.
Domains: NUDIX (PF00293)

## Associated metabolites
Magnesium; Manganese; 8-Oxo-dGTP; 8-Oxo-dGMP; ADP; Guanosine diphosphate; CDP; dTDP; Water; Pyrophosphate

## Gene Ontology
Biological process: GTP catabolic process; dGTP catabolic process
Function: hydrolase activity; catalytic activity
Molecular function: 8-oxo-7,8-dihydroguanosine triphosphate pyrophosphatase activity; 8-oxo-7,8-dihydrodeoxyguanosine triphosphate pyrophosphatase activity; metal ion binding

## References
PMID 14702039, PMID 15489334, PMID 15057823, PMID 19419956

Protein: Probable 8-oxo-dGTP diphosphatase NUDT15 (gene NUDT15, UniProt Q9NV35, HMDBP08777, locus 13q14.2); also called 8-oxo-dGTPase NUDT15, MTH2, MutT homolog 2, Nucleoside diphosphate-linked moiety X motif 15, Nudix motif 15, 7,8-dihydro-8-oxoguanine-triphosphatase NUDT15